NtrC regulon
Delftia acidovorans SPH-1, RegPrecise 3

Biological process: Nitrogen assimilation
Effector: Phosphorylated NtrB, signal histidine kinase
Regulator family: Fis
Regulator locus tag: Daci_4999
Regulog: NtrC - Comamonadaceae
Regulator type: Transcription factor
Regulation mode: activator (repressor)
Size: 14 genes in 4 operons
Method: comparative genomics reconstruction; positions are relative to the first gene's start codon

Regulated operons:
Operon glnA-ntrZ-ntrB-ntrC
  Sites: TGCACTCATTTGGTGCA at -286 (score 5.8); TGCACCGATTTGGTGAA at -214 (score 5.6); TGCACTCAATGGATGCA at -84 (score 4.7)
  glnA (Daci_5002): Glutamine synthetase type I (EC 6.3.1.2)
  ntrZ (Daci_5001): Conserved hypothetical signal peptide protein
  ntrB (Daci_5000): putative nitrogen regulation protein NR(II)
  ntrC (Daci_4999): Nitrogen regulation protein NR(I), Fis family
Operon nasD-nasA-ybiB-cysG
  Site: CGCACCGCTTTGATGCA at -252 (score 4.6)
  nasD (Daci_2371): Nitrite reductase, large subunit (EC 1.7.1.4)
  nasA (Daci_2370): Assimilatory nitrate reductase, large subunit (EC:1.7.99.4)
  ybiB (Daci_2369): Conserved hypothetical protein
  cysG (Daci_2368): Uroporphyrinogen-III methyltransferase (EC 2.1.1.107)
Operon nrtA-nrtB-nrtC
  Site: AGCACCGACTTGGTGCC at -277 (score 4.9)
  nrtA (Daci_2377): Nitrate ABC transporter, substrate-binding component
  nrtB (Daci_2376): Nitrate ABC transporter, permease component
  nrtC (Daci_2375): Nitrate ABC transporter, ATP-binding component
Operon CHP02001-glnK-amtB
  Sites: TGCACTATCTTGGTGCA at -208 (score 5.4); TGCACAAAGCCGGTGCA at -136 (score 4.7)
  CHP02001 (Daci_0301): Conserved hypothetical protein CHP02001
  glnK (Daci_0302): Nitrogen regulatory protein P-II
  amtB (Daci_0303): Ammonium transporter
